MNXR151819: acyl-CoA:1-alkyl-sn-glycero-3-phosphocholine O-acyltransferase

Reaction: 1-Radyl-2-acyl-sn-glycero-3-phosphocholine (MNXM1105954) + CoA (MNXM727276) = a 1-O-alkyl-sn-glycero-3-phosphocholine (MNXM727572) + Acyl-CoA (MNXM729259)
Not balanced or not checked.
Compounds:
- 1-Radyl-2-acyl-sn-glycero-3-phosphocholine (MNXM1105954; keggC:C05212), C9H19NO7P*2, charge 1, SMILES [*]OC[C@H](COP(=O)(O)OCC[N+](C)(C)C)OC([*])=O
- CoA (MNXM727276; chebi:57287), C21H32N7O16P3S, charge -4, SMILES CC(C)(COP(=O)([O-])OP(=O)([O-])OC[C@H]1O[C@@H](N2C=NC3=C2N=CN=C3N)[C@H](O)[C@@H]1OP(=O)([O-])[O-])[C@@H](O)C(=O)NCCC(=O)NCCS
- a 1-O-alkyl-sn-glycero-3-phosphocholine (MNXM727572; chebi:30909), C8H19NO6P*, charge 0, SMILES [*]OC[C@@H](O)COP(=O)([O-])OCC[N+](C)(C)C
- Acyl-CoA (MNXM729259; keggC:C00040), C22H35N7O17P3S*, charge 0, SMILES [*]C(=O)SCCNC(=O)CCNC(=O)[C@H](O)C(C)(C)COP(=O)(O)OP(=O)(O)OC[C@H]1O[C@@H](N2C=NC3=C2N=CN=C3N)[C@H](O)[C@@H]1OP(=O)(O)O
EC numbers: 2.3.1.23 (1-acylglycerophosphocholine O-acyltransferase); 2.3.1.63 (1-alkylglycerophosphocholine O-acyltransferase)

The same reaction in each source database:
- KEGG R03438 (acyl-CoA:1-alkyl-sn-glycero-3-phosphocholine O-acyltransferase): Acyl-CoA + 1-Organyl-2-lyso-sn-glycero-3-phosphocholine <=> CoA + 1-Radyl-2-acyl-sn-glycero-3-phosphocholine
